Kinetic measurements of one enzymatic reaction
Papaver somniferum: (13S,14R)-13-O-acetyl-1-hydroxy-N-methylcanadine 8-hydroxylase (EC 1.14.14.167), CYP82X1 (I3V6B7). Source: Acetylation serves as a protective group in noscapine biosynthesis in opium poppy (PMID 25485687).
  forward direction; tissue stem

Reaction: NADPH + O2 + (13S,14R)-1-Hydroxy-13-O-acetyl-N-methylcanadine <-> H+ + H2O + NADP+ + (13S,14R)-1,8-Dihydroxy-13-O-acetyl-N-methylcanadine (SABIO-RK)